MNXR171475: [histone H3]-lysine(9) N-trimethyltransferase

Reaction: N(6),N(6),N(6)-trimethyl-L-lysyl(9)-[histone H3] (MNXM1091100) + 3 S-adenosyl-L-homocysteine (MNXM1102167) = L-lysyl(9)-[histone H3] (MNXM1091107) + 3 S-adenosyl-L-methionine (MNXM1363767)
Not balanced or not checked.
EC numbers: 2.1.1.355 ([histone H3]-lysine(9) N-trimethyltransferase)

The same reaction in each source database:
- Rhea 60276: L-lysyl(9)-[histone H3] + 3 S-adenosyl-L-methionine = N(6),N(6),N(6)-trimethyl-L-lysyl(9)-[histone H3] + 3 S-adenosyl-L-homocysteine + 3 H(+)
